The TMEM119 (TMEM119) Family (TC 9.B.413)

Transporter Classification Database family. Class 9: Incompletely Characterized Transport Systems; subclass 9.B: Putative transport proteins. 3 transport systems.

9.B.413.1.1  TMEM119 protein of 283 aas and 2 TMSs, one N-terminal and one at about residue 100. See family description for functions and known details
Example: TMEM119 of Homo sapiens
Protein: TMEM119 (Q4V9L6) - Transmembrane protein 119 - Homo sapiens (Human) - 1 TMS - Cell membrane / Single-pass type I membrane protein

9.B.413.1.2  Transmembrane protein 119, TMEM119, of 233 aas and 2 TMSs, the first, N-terminal, and the second at residues 90 to 110.
Example: TMEM119 of Electrophorus electricus (electric eel)
Protein: XP_026865110.1 - transmembrane protein 119 - Electrophorus electricus - 1 TMS

9.B.413.1.3  Uncharacterized protein of 227 aas and 2 TMSs.
Example: UP of Clupea harengus (Atlantic herring)
Protein: XP_031425709.1 - uncharacterized protein LOC116220934 - Clupea harengus - 2 TMS